Operon: ytfK
Organism: Escherichia coli K-12 MG1655
Source: RegulonDB 14.5
Location: 4439587-4439793, forward strand
Promoter sequences: the transcription start is the capital letter

Genes in order:
1. ytfK (b4217): stringent response modulator YtfK

Transcription units:
- ytfK, from promoter ytfKp1 (sigma38), start -76 from ytfK, sequence ctttaggtaaaaaaagttatacgcggtggaaacattgcccggatagtctatagtcactaaGcattaaaatttgcgcctcat; activated by PhoB-phosphorylated. Weak evidence.
- ytfK, from promoter ytfKp2, start -174 from ytfK, sequence gatgccagtttgcggtcaagcgcacaaatcatatgaaaaatgaatgcttatactgaagacCgcgcttcggtaaaaagataa; activated by CRP-cyclic-AMP. Weak evidence, PMID 34803996.
